Oxct1: innate immunity interactions
Curated in InnateDB. Organism: Mus musculus.

Complex of 291 interactors (physical association; G3bp1 rna, Mug1 rna, Sepsecs rna, Kif24 rna, Rtn3 rna, Tmem210 rna, Bpifb5 rna, Bcas1 rna, Mamld1 rna, 4933411K16Rik rna, Mfge8 rna, Tead3 rna, Cope rna, P4htm rna, Dnttip1 rna, Rab11fip2 rna, Dnajc10 rna, Src rna, Fbxo28 rna, Fstl4 rna, Mrpl15 rna, Zc3h10 rna, Mob3b rna, Mt4 rna, Bdkrb1 rna, Hmox1 rna, 6030452D12Rik rna, Ubr3 rna, Ikbke rna, Ctnna1 rna, Dcaf7 rna, Kndc1 rna, Camk1g rna, Dcaf5 rna, Hira rna, Ranbp2 rna, Kpnb1 rna, Mink1 rna, BC025446 rna, 1700019G17Rik rna, Ddx17 rna, Taar9 rna, Pgf rna, Mapk8ip2 rna, Rps2 rna, Slc25a4 rna, Chid1 rna, Slc25a1 rna, Pycrl rna, Tmprss3 rna, Gm6460 rna, Draxin rna, Tnxb rna, Fus rna, Rangap1 rna, Stk17b rna, Gtpbp6 rna, Fgfr4 rna, Miox rna, 2310061C15Rik rna, Tnrc6c rna, Nlrc5 rna, Epn1 rna, Dlst rna, Neu1 rna, Asb13 rna, Rere rna, Luc7l2 rna, Srsf1 rna, Ccnc rna, Ebf4 rna, Chd4 rna, Mknk2 rna, Hadh rna, Scarf2 rna, 2310036O22Rik rna, Acsf2 rna, Cxcr4 rna, Ddi2 rna, Mtch2 rna, Zfp692 rna, Ifngr2 rna, March6 rna, Rundc3a rna, Snhg3 rna, Kpna2 rna, Sox15 rna, BC005537 rna, Hdac10 rna, Pcsk7 rna, Npm3 rna, Pfkl rna, Gabarap rna, Serpina10 rna, Ddx51 rna, Sdk2 rna, Csnk1g2 rna, Pi4ka rna, Rnf115 rna, Sumo3 rna, Gnpat rna, Masp2 rna, Tbrg4 rna, Vamp2 rna, Sdf2l1 rna, Alg9 rna, Cth rna, Parvg rna, Tssk5 rna, Sh3rf1 rna, Zranb2 rna, Sec24c rna, Recql5 rna, Psmd6 rna, Parl rna, Rsl24d1 rna, Rnf5 rna, Mdn1 rna, Rab4b rna, Rexo1 rna, Thumpd3 rna, Atp13a2 rna, Pou2af1 rna, Timm23 rna, Chd3 rna, Tmbim6 rna, Ifrd2 rna, Srsf5 rna, Gnas rna, Smg5 rna, Hnrnpab rna, Mal rna, Pex19 rna, Srpr rna, Rnf4 rna, Olfr1163 rna, Traf2 rna, Bap1 rna, Aspa rna, Shisa5 rna, Acaca rna, Ddx50 rna, Olfr684 rna, Rbx1 rna, Coq6 rna, Dtnb rna, Eif4g1 rna, Morc2a rna, Opn5 rna, Anapc2 rna, Lrrc33 rna, Rabggtb rna, Pdia6 rna, Tcf3 rna, Glt8d1 rna, Wdr61 rna, Inhbb rna, Adnp2 rna, Ilf3 rna, Ubp1 rna, Ranbp3 rna, R3hdm1 rna, Mcm7 rna, Xrn2 rna, Hiat1 rna, Mcm4 rna, Pa2g4 rna, P2rx4 rna, Dand5 rna, Slc29a1 rna, Elovl1 rna, Ccna2 rna, Rbm38 rna, Dtymk rna, Appbp2 rna, ORF61 rna, Mef2d rna, Mkrn1 rna, Tkt rna, Ddx49 rna, Dgkz rna, Amy1 rna, Nat10 rna, Ankzf1 rna, Cabin1 rna, Ptp4a2 rna, Lactb2 rna, Pml rna, Imp3 rna, Polr2d rna, Bst2 rna, Emd rna, 2010204K13Rik rna, D4Wsu53e rna, Lrrc71 rna, Rcl1 rna, Arhgap23 rna, Ahcy rna, Bhlhe40 rna, Cyb5r1 rna, Bag3 rna, Ivns1abp rna, Lphn1 rna, Ak2 rna, Spcs3 rna, Tug1 rna, Nedd8 rna, B4galt1 rna, Pitpnm2 rna, 2410001C21Rik rna, Actc1 rna, Rasal1 rna, Rnf123 rna, TDPOZ1 rna, 1300001I01Rik rna, Xrcc6bp1 rna, Rer1 rna, Cyb5b rna, Pcnp rna, Stmn1 rna, Nup62 rna, Gna11 rna, Ncapd2 rna, Dpp7 rna, Vipas39 rna, Arfgap1 rna, Cd72 rna, Mll2 rna, Klhdc2 rna, Mll3 rna, Rmnd1 rna, 2810008D09Rik rna, Wdr77 rna, Slc35c2 rna, Tlk2 rna, Pdcd6 rna, Irf3 rna, Rgl2 rna, Rrnad1 rna, Clk1 rna, BC005624 rna, Zcchc17 rna, Fermt3 rna, Dync1li1 rna, Ing4 rna, Ace rna, Mettl22 rna, Tef rna, Dnaja3 rna, Pafah1b3 rna, Pdcd11 rna, Atp2a1 rna, Sall1 rna, Ctsa rna, Atg4d rna, Rbm6 rna, Slc25a12 rna, Psmb7 rna, Dctn2 rna, Ino80 rna, Chtop rna, Fbxl3 rna, Bmi1 rna, Csnk1d rna, Arl1 rna, Clcn4-2 rna, Tuba3a rna, Oxct1 rna, Trim25 rna, Tbc1d23 rna, Pnp rna, Mbtd1 rna, Trim11 rna, Akt3 rna, Kif1c rna, Prpsap1 rna, Smap2 rna, Larp1 rna, Olfr456 rna, Supt4h1 rna, Spata2 rna, Uhrf1bp1l rna, Sae1 rna). rna immunoprecipitation, B cell, spleen, PMID 23553835